MNXR173777: sophoradiol,AH2:oxygen oxidoreductase (24-hydroxylating)

Reaction: AH2 (MNXM1102421) + O2 (MNXM735438) + sophoradiol (MNXM736973) = A (MNXM35) + soyasapogenol B (MNXM731989) + H2O (WATER)
Not balanced or not checked.
Compounds:
- AH2 (MNXM1102421; seedM:cpd11610)
- O2 (MNXM735438; chebi:15379), O2, charge 0, SMILES O=O
- sophoradiol (MNXM736973; chebi:62458), C30H50O2, charge 0, SMILES CC1(C)C[C@@H](O)[C@]2(C)CC[C@]3(C)C(=CC[C@@H]4[C@@]5(C)CC[C@H](O)C(C)(C)[C@@H]5CC[C@]43C)[C@@H]2C1
- A (MNXM35; chebi:13193), H4*, charge 0, SMILES [H][*]([H])([H])[H]
- soyasapogenol B (MNXM731989; chebi:9209), C30H50O3, charge 0, SMILES CC1(C)C[C@@H](O)[C@]2(C)CC[C@]3(C)C(=CC[C@@H]4[C@@]5(C)CC[C@H](O)[C@](C)(CO)[C@@H]5CC[C@]43C)[C@@H]2C1
- H2O (WATER; mnx:WATER), H2O, charge 0, SMILES [H]O[H]
EC numbers: 1.14.99.43 (Transferred entry: 1.14.14.134)

The same reaction in each source database:
- ModelSEED rxn16447 (sophoradiol,AH2:oxygen oxidoreductase (24-hydroxylating); R09605): O2 + AH2 + Sophoradiol = H2O + Soyasapogenol B + A
